# The Spider Insecticidal Neurotoxin Cyrtautoxin (Cyrautoxin) Family (TC 8.B.21)

Transporter Classification Database family. Class 8: Accessory Factors Involved in Transport; subclass 8.B: Ribosomally synthesized protein/peptide toxins/agonists that target channels and carriers. Superfamily: Huwentoxin Superfamily.

One of the most potent insecticidal venom peptides described to date is Aps III from the venom of the trapdoor spider, Apomastus schlingeri. Aps III is highly neurotoxic to lepidopteran crop pests, making it a promising candidate for bioinsecticide development. Skinner et al. 1992 showed that recombinant Aps III (rAps III) is an atypical knottin peptide; three of the disulfide bridges form a classical inhibitor cystine knot motif while the fourth disulfide acts as a molecular staple that restricts the flexibility of an unusually large β-hairpin loop that often houses the pharmacophore in this class of toxins. The irreversible paralysis induced in insects by rAps III results from a potent block of insect voltage-gated sodium channels. Channel block by rAps III is voltage-independent insofar as it occurs without significant alteration in the voltage-dependence of channel activation or steady-state inactivation. Thus, rAps III appears to be a pore blocker that plugs the outer vestibule of insect voltage-gated sodium channels. This mechanism of action contrasts strikingly with virtually all other sodium channel modulators isolated from spider venoms that act as gating modifiers by interacting with one or more of the four voltage-sensing domains of the channel (Skinner et al. 1992).